MNXR162746: Transport of Sphingomyelin (D18:1/20:0), Active

Reaction: H(+) [side 1] + ADP [side 1] + Sm (D18:1/20:0), Sphingomyelin [side 2] + phosphate [side 1] = ATP [side 1] + Sm (D18:1/20:0), Sphingomyelin [side 1] + H2O [side 1]
Mass and charge balanced. Transport between compartments.
Compounds:
- H(+) (MNXM1; mnx:PROTON), H, charge 1, SMILES [H+]
- ADP (MNXM40333; chebi:456216), C10H12N5O10P2, charge -3, SMILES NC1=NC=NC2=C1N=CN2[C@@H]1O[C@H](COP(=O)([O-])OP(=O)([O-])[O-])[C@@H](O)[C@H]1O
- Sm (D18:1/20:0), Sphingomyelin (MNXM744895; biggM:sphmyln18120_hs), C43H88N2O6P, charge 1, SMILES CCCCCCCCCCCCC/C=C/C(O)C(COP(=O)(O)OCC[N+](C)(C)C)NC(=O)CCCCCCCCCCCCCCCCCCC
- phosphate (MNXM9; chebi:43474), HO4P, charge -2, SMILES [H]OP(=O)([O-])[O-]
- ATP (MNXM3; chebi:30616), C10H12N5O13P3, charge -4, SMILES NC1=NC=NC2=C1N=CN2[C@@H]1O[C@H](COP(=O)([O-])OP(=O)([O-])OP(=O)([O-])[O-])[C@@H](O)[C@H]1O
- H2O (WATER; mnx:WATER), H2O, charge 0, SMILES [H]O[H]

The same reaction in each source database:
- BiGG SPHMYLN18120_hs_ATPt (Transport of Sphingomyelin (D18:1/20:0), Active): ADP C10H12N5O10P2 [cytosol] + H+ [cytosol] + Phosphate [cytosol] + Sm (D18:1/20:0), Sphingomyelin [extracellular] = ATP C10H12N5O13P3 [cytosol] + H2O H2O [cytosol] + Sm (D18:1/20:0), Sphingomyelin [cytosol]
